Reaction: coenzyme M-coenzyme B heterodisulfide + 2 H(+) + 2 Reduced-ferredoxins = coenzyme M + 2 Oxidized-ferredoxins + coenzyme B
Mass and charge balanced.
Compounds:
- coenzyme M-coenzyme B heterodisulfide (MNXM1145; chebi:58411), C13H22NO10PS3, charge -4, SMILES C[C@@H](OP(=O)([O-])[O-])[C@H](NC(=O)CCCCCCSSCCS(=O)(=O)[O-])C(=O)[O-]
- H(+) (MNXM1; mnx:PROTON), H, charge 1, SMILES [H+]
- Reduced-ferredoxins (MNXM681091; seedM:cpd28082), Fe2S2*8, charge 5, SMILES [*][*][Fe+2]1([*][*])S[Fe+3]([*][*])([*][*])S1
- coenzyme M (MNXM399; chebi:58319), C2H5O3S2, charge -1, SMILES O=S(=O)([O-])CCS
- Oxidized-ferredoxins (MNXM588581; seedM:cpd27757), Fe2S2*8, charge 6, SMILES [*][*][Fe+3]1([*][*])S[Fe+3]([*][*])([*][*])S1
- coenzyme B (MNXM921; chebi:58596), C11H19NO7PS, charge -3, SMILES C[C@@H](OP(=O)([O-])[O-])[C@H](NC(=O)CCCCCCS)C(=O)[O-]

The same reaction in each source database:
- ModelSEED: CoM + HTP + 2 Oxidized-ferredoxins = 2 H+ + CoM-S-S-CoB + 2 Reduced-ferredoxins

Names: ferredoxin:CoB-CoM heterodisulfide reductase
EC numbers: 1.8.7.3 (ferredoxin:CoB-CoM heterodisulfide reductase)
Source identifiers: ModelSEED rxn43778
MetaNetX MNXR185363
